Text mining of the figure suggests these Homo sapiens genes: CAND2, MAPK6, MAPK3

Caption: Melatonin signaling pathway from melatonin perception to action. Melatonin promotes the production of its receptor protein, enabling upstream MKK to activate MAPK3 and MAPK6, thereby activating melatonin signal.
Paper: Melatonin and Indole-3-Acetic Acid Synergistically Regulate Plant Growth and Stress Resistance. Min Zhang, et al. Cells. 2022 Oct;11(20):3250. PMC9600385, F2
Pathway figure: Melatonin and Indole-3-Acetic Acid Synergistically Regulate Plant Growth and Stress Resistance
